MNXR114311: cholesterol,NADH:oxygen oxidoreductase (7,8 dehydrogenating)

Reaction: NADH (MNXM10) + H(+) (MNXM1) + cholesterol (MNXM726122) + O2 (MNXM735438) = 7-dehydrocholesterol (MNXM730454) + NAD(+) (MNXM8) + 2 H2O (WATER)
Mass and charge balanced.
EC numbers: 1.14.19.21 (cholesterol 7-desaturase)

The same reaction in each source database:
- KEGG R11007 (cholesterol,NADH:oxygen oxidoreductase (7,8 dehydrogenating)): Cholesterol + Oxygen + NADH + H+ <=> 7-Dehydrocholesterol + NAD+ + 2 H2O
- Rhea 51644: cholesterol + NADH + O2 + H(+) = 7-dehydrocholesterol + NAD(+) + 2 H2O
